MNXR166862: reaction in the MetaNetX namespace

Reaction: a 1-acyl-2-tetradecanoyl-sn-glycero-3-phosphate (MNXM101267) + CoA (MNXM727276) = tetradecanoyl-CoA (MNXM1104283) + a 1-acyl-sn-glycero-3-phosphate (MNXM728506)
Not balanced or not checked.
Compounds:
- a 1-acyl-2-tetradecanoyl-sn-glycero-3-phosphate (MNXM101267; chebi:64863), C18H32O8P*, charge -2, SMILES [*]C(=O)OC[C@H](COP(=O)([O-])[O-])OC(=O)CCCCCCCCCCCCC
- CoA (MNXM727276; chebi:57287), C21H32N7O16P3S, charge -4, SMILES CC(C)(COP(=O)([O-])OP(=O)([O-])OC[C@H]1O[C@@H](N2C=NC3=C2N=CN=C3N)[C@H](O)[C@@H]1OP(=O)([O-])[O-])[C@@H](O)C(=O)NCCC(=O)NCCS
- tetradecanoyl-CoA (MNXM1104283; chebi:57385), C35H58N7O17P3S, charge -4, SMILES CCCCCCCCCCCCCC(=O)SCCNC(=O)CCNC(=O)[C@H](O)C(C)(C)COP(=O)([O-])OP(=O)([O-])OC[C@H]1O[C@@H](N2C=NC3=C2N=CN=C3N)[C@H](O)[C@@H]1OP(=O)([O-])[O-]
- a 1-acyl-sn-glycero-3-phosphate (MNXM728506; chebi:57970), C4H6O7P*, charge -2, SMILES [*]C(=O)OC[C@@H](O)COP(=O)([O-])[O-]

The same reaction in each source database:
- Rhea 33323: a 1-acyl-sn-glycero-3-phosphate + tetradecanoyl-CoA = a 1-acyl-2-tetradecanoyl-sn-glycero-3-phosphate + CoA
